# Homotetrameric complex NIAP (Baculoviral IAP repeat-containing protein 1, NAIP, UniProt Q13075)

Organism: Homo sapiens

## Function
Anti-apoptotic protein which acts by inhibiting the activities of CASP3, CASP7 and CASP9. Can inhibit the autocleavage of pro-CASP9 and cleavage of pro-CASP3 by CASP9. Capable of inhibiting CASP9 autoproteolysis at 'Asp-315' and decreasing the rate of auto proteolysis at 'Asp-330'. Acts as a mediator of neuronal survival in pathological conditions. Prevents motor-neuron apoptosis induced by a variety of signals. Possible role in the prevention of spinal muscular atrophy that seems to be caused by inappropriate persistence of motor-neuron apoptosis: mutated or deleted forms of NAIP have been found in individuals with severe spinal muscular atrophy.